A KEGG ortholog group

[Pathways]
Neuroactive ligand signaling (map04082)
Synaptic vesicle cycle (map04721)
Glutamatergic synapse (map04724)
Amyotrophic lateral sclerosis (map05014)
Huntington disease (map05016)

[Diseases]
Early infantile epileptic encephalopathy (H00606)
Early myoclonic encephalopathy (H01819)

[Functional classification]
KEGG Orthology (KO) > Brite Hierarchies > Protein families: signaling and cellular processes > Transporters
Transporters > Solute carrier family (SLC) > SLC1: High-affinity glutamate and neutral amino acid transporter

Name of this ortholog: solute carrier family 1 (glial high affinity glutamate transporter), member 2
KEGG ortholog K05613
Symbol: SLC1A2, EAAT2

[Genes in model organisms]
Homo sapiens (human): SLC1A2
Mus musculus (house mouse): Slc1a2
Caenorhabditis elegans (nematode): glt-1, glt-3, glt-6, glt-7, glt-5
Rattus norvegicus (rat): Slc1a2
Danio rerio (zebrafish): slc1a9, slc1a2b, slc1a2a

[Cross-references]
GO: 0005314
TC: 2.A.23.2.2 2.A.23.2.7 2.A.23.2.10

[References]
Shashidharan P et al. Molecular cloning of human brain glutamate/aspartate transporter II. Biochim Biophys Acta 1191:393-6 (1994) PMID:8172925
Amara SG and Fontana AC. Excitatory amino acid transporters: keeping up with glutamate. Neurochem Int 41:313-8 (2002) doi:10.1016/S0197-0186(02)00018-9
